Recent Advances in Adipose mTOR Signaling and Function: Therapeutic Prospects
Recent Advances in Adipose mTOR Signaling and Function: Therapeutic Prospects. Huan Cai, et al. Trends Pharmacol Sci. ;37(4):303-317. PMC4811695, F3

mTORC1 signaling promotes the main steps of adipogenesis, including lineage commitment, clonal expansion and terminal differentiation of preadipocytes to mature adipocytes, through S6K, C/EBP-β and -δ, 4E-BP, Lipin1, and PPAR-γ, respectively. mTORC2 stimulates adipogenesis by activating Akt1 and inhibiting FoxC2. mTORC1 may regulate endocrinal function of adipose tissue via promoting production of Leptin, Adiponectin and other adipokines. Similarly, mTORC2 may also be involved in adipokine synthesis and/or secretion. mTORC1 controls lipogenesis through multiple effectors including SREBP-1, Lipin 1, and PPARγ. mTORC2 stimulates lipogenesis in adipose tissue and may regulate SREBP-1 levels. mTORC1 suppresses lipolysis by inhibiting phosphorylation of HSL as well as reducing ATGL expression through suppression of 4E-BP regulated Egr1 translation. Moreover, mTORC2 suppresses lipolysis by regulating PKA activity. Inhibition of lipolysis and free fatty acid production by mTOR signaling may lead to reduced UCP1, and thermogenesis. mTORC2 is localized to MAM and may regulate mitochondrial respiration and thermogenesis. Dashed arrows represent unclear or hypothetical signaling pathway. Solid arrows represent well-established signaling pathway.

Candidate Homo sapiens genes, from OCR of the figure and alias matching: FGF21, TTI1, C6, MTOR, DEPTOR, AKT1, FOXC2, RICTOR, UCP1
